Ortholog: T-box brain protein 1
KEGG ortholog K10174
Symbol: TBR1

Diseases
Intellectual developmental disorder with autism and speech delay (H02371)

Functional classification
KEGG Orthology (KO) > Brite Hierarchies > Protein families: genetic information processing > Transcription factors
Transcription factors > Eukaryotic type > Other transcription factors > T-box

Genes in model organisms
Homo sapiens (human): TBR1
Mus musculus (house mouse): Tbr1
Rattus norvegicus (rat): Tbr1
Danio rerio (zebrafish): tbr1a, tbr1b, tbx21

References
Bulfone A et al. T-brain-1: a homolog of Brachyury whose expression defines molecularly distinct domains within the cerebral cortex. Neuron 15:63-78 (1995) PMID:7619531
den Hoed J et al. Functional characterization of TBR1 variants in neurodevelopmental disorder. Sci Rep 8:14279 (2018) doi:10.1038/s41598-018-32053-6
